A biosynthetic gene cluster
Organism: Erwinia amylovora CFBP1430 (NCBI taxon 665029)
Biosynthetic class: other
Locus: NC_013971.1, positions 1133807-1138555
Annotation: completeness unknown, quality questionable.

Genes, in cluster order
EAM_RS05030 (WP_004156381.1; 291 aa, - strand): LysR family transcriptional regulator. predicted role: regulatory
EAM_RS05035 (WP_004156383.1; 234 aa, + strand): hypothetical protein
EAM_RS05040 (WP_004156386.1; 132 aa, + strand): NUDIX domain-containing protein
EAM_RS05045 (WP_004156388.1; 291 aa, + strand): DUF6024 family protein
EAM_RS05050 (WP_004156390.1; 300 aa, + strand): DMT family transporter. predicted role: transport
adk (EAM_RS05055, WP_004156392.1; 214 aa, + strand): adenylate kinase. EC 2.7.4.3

References: PMID 29947149

This cluster makes thioguanine (MIBiG BGC0001992).

Compounds
thioguanine: C5H5N5S, 167.0266 Da; SMILES C1=NC2=C(N1)C(=S)N=C(N2)N; database ids pubchem:2723601